Avitotamig (USAN)
KEGG drug D12721

[Properties]
* Formula: C8920H13658N2414O2824S66
* Exact mass: 201888.0905
* Mol weight: 202012.78
* Type: Peptide Bispecific antibody
* Sequence: (Heavy chain) DIQMTQSPSS LSASVGDRVT ITCKASQDIN KYIAWYQHKP GKAPKLLIYY ASNLQPGVPS RFSGSGSGRD FTFTISSLQP EDIATYYCLQ YDNLLTFGAG TKLELKRTVA APSVFIFPPS DEQLKSGTAS VVCLLNNFYP REAKVQWKVD NALQSGNSQE SVTEQDSKDS TYSLSSTLTL SKADYEKHKV YACEVTHQGL SSPVTKSFNR GECTSGGGGS GGGGSGGGGS QVQLVQSGGG VVQPGRSLRL SCKASGYTFT RYTMHWVRQA PGKCLEWIGY INPSRGYTNY NQKFKDRFTI SRDNSKNTAF LQMDSLRPED TGVYFCARYY DDHYSLDYWG QGTPVTVSSG GGGSGGGGSG GGGSGGGGSG GGGSGGGGSD IQMTQSPSSL SASVGDRVTI TCSASSSVSY MNWYQQTPGK APKRWIYDTS KLASGVPSRF SGSGSGTDYT FTISSLQPED IATYYCQQWS SNPFTFGCGT KLQITR (Light chain) QVQLQQSGAE VVKPGASVKV SCKASGYSFT DYNMYWVRQA PGQGLEWMGY IDPYKGGTIY NQKFQGRATL TRDTSISTAY MELSRLRSDD TAVYYCAREM ITAYYFDYWG QGSSVTVSSA STKGPSVFPL APSSKSTSGG TAALGCLVKD YFPEPVTVSW NSGALTSGVH TFPAVLQSSG LYSLSSVVTV PSSSLGTQTY ICNVNHKPSN TKVDKRVEPK SCDKTHTCPP CPAPELLGGP SVFLFPPKPK DTLMISRTPE VTCVVVDVSH EDPEVKFNWY VDGVEVHNAK TKPREEQYAS TYRVVSVLTV LHQDWLNGKE YKCAVSNKAL PAPIEKTISK AKGQPREPQV YTLPPSRDEL TKNQVSLTCL VKGFYPSDIA VEWESNGQPE NNYKTTPPVL DSDGSFFLYS KLTVDKSRWQ QGNVFSCSVM HEALHNHYTQ KSLSLSPGK (Disulfide bridge: H23-H88, H133-H193, H213-L222, H252-H326, H274-H478, H402-H466, H'23-H'88, H'133-H'193, H'213-L'222, H'252-H'326, H'274-H'478, H'402-H'466, L22-L96, L146-L202, L228-L'228, L231-L'231, L263-L323, L369-L427, L'22-L'96, L'146-L'202, L'263-L'323, L'369-L'427)

[Efficacy]
* Antineoplastic

[Targets]
* CD33 (SIGLEC3)
* CD3E

[Pathways of the targets]
* Hematopoietic cell lineage (hsa04640)
* Th1 and Th2 cell differentiation (hsa04658)
* Th17 cell differentiation (hsa04659)
* T cell receptor signaling pathway (hsa04660)

[Classification]
* Target-based classification of drugs > Cell surface molecules and ligands > Cell adhesion molecules: Ig superfamiy > SIGLEC family > CD33 (SIGLEC3)
* Target-based classification of drugs > Cell surface molecules and ligands > Other cell surface molecules > CD molecules > CD3E

[Comment]
* Treatment of acute myeloid leukemia

[Cross-references]
* PubChem: 497621134
